CSNK2B-TBP
Signalling relations curated in SPIKE. Organism: Homo sapiens.
(CK2 regulatory subunit-TATA binding protein) 

Complex with members: CSNK2B, TBP